MNXR99095: Fatty acid peroxisomal transport via ABC system

Reaction: H(+) [side 1] + a tetradecenoyl-CoA (n-C14:1CoA) [side 1] + ADP [side 1] + phosphate [side 1] = a tetradecenoyl-CoA (n-C14:1CoA) [side 2] + ATP [side 1] + H2O [side 1]
Mass and charge balanced. Transport between compartments.

The same reaction in each source database:
- BiGG FA141COAabcp (Fatty acid peroxisomal transport via ABC system): ADP C10H12N5O10P2 [peroxisome] + H+ [peroxisome] + Phosphate [peroxisome] + Tetradecenoyl-CoA (n-C14:1CoA) [peroxisome] = Tetradecenoyl-CoA (n-C14:1CoA) [cytosol] + ATP C10H12N5O13P3 [peroxisome] + H2O H2O [peroxisome]
